MNXR136522: rbs_500

Reaction: L-homocysteine + O-acetyl-L-serine = H(+) + acetate + D-cystathionine
Mass and charge balanced.
Compounds:
- L-homocysteine (MNXM123; chebi:58199), C4H9NO2S, charge 0, SMILES [NH3+][C@@H](CCS)C(=O)[O-]
- O-acetyl-L-serine (MNXM418; chebi:58340), C5H9NO4, charge 0, SMILES CC(=O)OC[C@H]([NH3+])C(=O)[O-]
- H(+) (MNXM1; mnx:PROTON), H, charge 1, SMILES [H+]
- acetate (MNXM26; chebi:30089), C2H3O2, charge -1, SMILES CC(=O)[O-]
- D-cystathionine (MNXM729663; metacycM:CPD0-1563), C7H14N2O4S, charge 0, SMILES [NH3+][C@H](CCSC[C@@H]([NH3+])C(=O)[O-])C(=O)[O-]

The same reaction in each source database:
- ModelSEED rxn11162 (rbs_500): Homocysteine + O-Acetyl-L-serine = Acetate + H+ + Cystathionine
